Pathway: 1-deoxy-D-xylulose 5-phosphate biosynthesis
Organism: Prochlorococcus marinus (strain MIT 9303)

Class: Metabolic intermediate biosynthesis

Sub-pathway: 1-deoxy-D-xylulose 5-phosphate from D-glyceraldehyde 3-phosphate and pyruvate
Step 1 of 1: 1-deoxy-D-xylulose-5-phosphate synthase, gene dxs (P9303_15371), UniProt A2C9X1, EC 2.2.1.7
  D-glyceraldehyde 3-phosphate + pyruvate + H(+) = 1-deoxy-D-xylulose 5-phosphate + CO2 [RHEA:12605]
  Cofactors: Mg(2+), thiamine diphosphate
  Function: Catalyzes the acyloin condensation reaction between C atoms 2 and 3 of pyruvate and glyceraldehyde 3-phosphate to yield 1-deoxy-D-xylulose-5-phosphate (DXP).
  Evidence for the pathway: by sequence model
